GTF2A2: pathway-derived functional interactions
Reactome functional interaction network. Organism: Homo sapiens.

- GTF2A2 acts on [catalysis, same complex, shared input] ELL, ELL2, ELL3, ICE1, ICE2, INTS1, INTS10, INTS11, INTS12, INTS13, INTS14, INTS2, INTS3, INTS4, INTS5, INTS6, INTS7, INTS8, INTS9, NABP1, NABP2, ZC3H8.
- GTF2A2 is acted on by [activation] PCF11, SSU72, SUPT4H1, SUPT5H.
- GTF2A2 is acted on by [catalysis, same complex, shared input] CCNH, CDK7, ERCC2, ERCC3, GTF2F1, GTF2F2, GTF2H1, GTF2H2, GTF2H3, GTF2H4, GTF2H5, MNAT1, POLR2A, POLR2B, POLR2C, POLR2D, POLR2E, POLR2F, POLR2G, POLR2H, POLR2I, POLR2J, POLR2K, POLR2L.
- GTF2A2 is functionally linked, without direction, to [same complex, shared input] CARM1, CCNK, CCNT1, CCNT2, CDK9, CITED1, DDX5, EP300, ESR1, FOXA1, GATA3, GTF2B, GTF2E1, GTF2E2, KAT2B, KAT5, NCBP1, NCBP2, NCOA1, NCOA3, PHAX, POU2F1, POU2F2, PRMT1, RPAP2, RPRD1A, RPRD1B, RPRD2, SNAPC1, SNAPC2, SNAPC3, SNAPC4, SNAPC5, SP1, SRRT, TAF1, TAF10, TAF11, TAF12, TAF13, TAF15, TAF1L, TAF2, TAF3, TAF4, TAF4B, TAF5, TAF6, TAF7, TAF8, TAF9, TAF9B, TBP, TBPL1, ZNF143.
- GTF2A2 is functionally linked, without direction, to [same complex] GTF2A1.